Candidate Homo sapiens genes, from OCR of the figure and alias matching: CDC42, NLK, CTNNB1

Caption: Wnt‐cGMP/Ca2+pathway. Wnt‐dependent increase in Ca2+ level is activated through the interaction of Wnt/FZD/Dsh complex and G‐protein. Then the increased intracellular Ca2+ stimulates PKC, calcineurin, and CAMKII signaling pathway, respectively
Paper: Update of Wnt signaling in implantation and decidualization. Qian Zhang, et al. Reprod Med Biol. 2016 Apr;15(2):95-105. PMC5715847, F3
Pathway figure: Wnt‐cGMP/Ca2+pathway
